MNXR199663: reaction in the MetaNetX namespace

Reaction: UDP (MNXM1102128) + ansamitocinoside P3 (MNXM1559649) + H(+) (MNXM1) = UDP-alpha-D-glucose (MNXM1364019) + N-Demethylansamitocin P-3 (MNXM8917)
Mass and charge balanced.
Compounds:
- UDP (MNXM1102128; chebi:58223), C9H11N2O12P2, charge -3, SMILES O=C1C=CN([C@@H]2O[C@H](COP(=O)([O-])OP(=O)([O-])[O-])[C@@H](O)[C@H]2O)C(=O)N1
- ansamitocinoside P3 (MNXM1559649; metacycM:CPD-25396), C37H51ClN2O14, charge 0, SMILES COC1=C(Cl)C2=CC(=C1)C/C(C)=C/C=C/[C@@H](OC)[C@@]1(O)C[C@H](OC(=O)N1)[C@@H](C)[C@@H]1O[C@@]1(C)[C@@H](OC(=O)C(C)C)CC(=O)N2[C@H]1O[C@H](CO)[C@@H](O)[C@H](O)[C@H]1O
- H(+) (MNXM1; mnx:PROTON), H, charge 1, SMILES [H+]
- UDP-alpha-D-glucose (MNXM1364019; chebi:58885), C15H22N2O17P2, charge -2, SMILES O=C1C=CN([C@@H]2O[C@H](COP(=O)([O-])OP(=O)([O-])O[C@H]3O[C@H](CO)[C@@H](O)[C@H](O)[C@H]3O)[C@@H](O)[C@H]2O)C(=O)N1
- N-Demethylansamitocin P-3 (MNXM8917; chebi:138857), C31H41ClN2O9, charge 0, SMILES COC1=CC2=CC(=C1Cl)NC(=O)C[C@H](OC(=O)C(C)C)[C@]1(C)O[C@H]1[C@H](C)[C@@H]1C[C@@](O)(NC(=O)O1)[C@H](OC)/C=C/C=C(\C)C2

The same reaction in each source database:
- MetaCyc RXN-22940: UDP-alpha-D-glucose + N-demethylansamitocin P-3 => UDP + ansamitocinoside P3 + H+
